Curated lipid reactions of one Vibrio cholerae O1 biovar El Tor str. N16961 enzyme (SwissLipids):

- hexadecanoyl-CoA + L-lysyl-/S-(2E,6E)-farnesyl-L-cysteinyl-[protein] => CoA + H(+) + N(6)-hexadecanoyl-L-lysyl-/S-(2E,6E)-farnesyl-L-cysteinyl-[protein] [RHEA:59769]
- dodecanoyl-CoA + L-lysyl-/S-(2E,6E)-farnesyl-L-cysteinyl-[protein] => CoA + H(+) + N(6)-dodecanoyl-L-lysyl-/S-(2E,6E)-farnesyl-L-cysteinyl-[protein] [RHEA:59797]
- decanoyl-CoA + L-lysyl-/S-(2E,6E)-farnesyl-L-cysteinyl-[protein] => CoA + H(+) + N(6)-decanoyl-L-lysyl-/S-(2E,6E)-farnesyl-L-cysteinyl-[protein] [RHEA:59801]

The entry described above is VC_1451 {ECO:0000312|EMBL:AAF94608.1} (Multifunctional-autoprocessing repeats-in-toxin, Q9KS12), Vibrio cholerae O1 biovar El Tor str. N16961.